Damage, Lipid bilayer leads to Occurrence, Cytoplasmic vacuolization (Bile duct cell)
Key event relationship 841, AOP-Wiki
Upstream event: Damage, Lipid bilayer
Downstream event: Occurrence, Cytoplasmic vacuolization (Bile duct cell)

Part of:
- Phospholipase A2 (LPLA2) inhibitors leading to hepatotoxicity (AOP 130)